The 4 TMS Ciliary Biogenesis TMEM17 (TMEM17) Family (TC 9.B.204)

Transporter Classification Database family. Class 9: Incompletely Characterized Transport Systems; subclass 9.B: Putative transport proteins.

Mutations in TMEM17 cause defects in ciliogenesis (Li et al. 2016). TMEM17 proteins play a role in lung cancer (Zhang et al. 2017), prostate cancer (Takata et al. 2019) and breast cancer (Zhao et al. 2018). Most of these proteins have 4 or 5 TMSs.